Possible Homo sapiens genes, matched automatically to the figure's text: GAA, RHO, MST1, LATS1, LATS2, SLC38A1, SLC7A5

Caption: Regulation of the Hippo-YAP pathway by extracellular biophysical cues. Mechanical stress inhibits Lats1/2 kinase activity via Rho GTPase and the actin cytoskeleton. GPCR signaling can either activate or inhibit YAP/TAZ activity through the coupled Gα protein. Cellular junction and cell polarity modulate the Hippo pathway. Nutrient signaling modulates the core Hippo kinase and YAP activity through AMPK. YAP/TAZ activity is involved in amino-acid induced mTORC1 activation.
Paper: The role of extracellular biophysical cues in modulating the Hippo-YAP pathway. Jung-Soon Mo. BMB Rep. 2017;50(2):71-78. PMC5342869, Fig. 1
Pathway figure: Regulation of the Hippo-YAP pathway by extracellular biophysical cues
